A KEGG ortholog group

Functional classification
* KEGG Orthology (KO) > Brite Hierarchies > Protein families: genetic information processing > Membrane trafficking
* Membrane trafficking > Others > Mucins > Membrane bound mucins

This ortholog is mucin-4.
KEGG ortholog K22017
Symbol: MUC4

Genes in model organisms
* Homo sapiens (human): MUC4
* Mus musculus (house mouse): Muc4
* Rattus norvegicus (rat): Muc4

Cross-references
* GO: 0005176

References
* Moniaux N et al. Alternative splicing generates a family of putative secreted and membrane-associated MUC4 mucins. Eur J Biochem 267:4536-44 (2000) doi:10.1046/j.1432-1327.2000.01504.x
* Desseyn JL et al. Cloning, chromosomal localization and characterization of the murine mucin gene orthologous to human MUC4. Eur J Biochem 269:3150-9 (2002) doi:10.1046/j.1432-1033.2002.02988.x
